# Vapiprost hydrochloride (JAN/USAN)
KEGG drug D06280

[Properties]
- Formula: C30H39NO4. HCl
- Exact mass: 513.2646
- Mol weight: 514.09

[Efficacy]
- Antithrombotic, Thromboxane A2 (TXA2) receptor antagonist

[Targets]
- TBXA2R

[Pathways of the targets]
- Neuroactive ligand-receptor interaction (hsa04080)
- Platelet activation (hsa04611)

[Interactions]
- Drug interaction

[Class]
- Anti-allergic agent
- DG01517  Thromboxane A2 receptor antagonist

[Classification]
- Drug groups > Anti-allergic agent > DG01517  Thromboxane A2 receptor antagonist
- Target-based classification of drugs > G Protein-coupled receptors > Rhodopsin family > Thromboxane > TBXA2R

[Cross-references]
- CAS: 87248-13-3
- PubChem: 47207937
- LigandBox: D06280
